GALNTL1: innate immunity interactions
Curated in InnateDB. Organism: Homo sapiens.

- EPHB4 interacts with GALNTL1 (physical association; GALNTL1 dna). chromatin immunoprecipitation assay, epithelial cell, prostate cancer cell line, PMID 25724901